Porphyrin and chlorophyll metabolism in Streptomyces coelicolor A3(2)
Subsystem of Sco-GEM, a genome-scale metabolic model of Streptomyces coelicolor A3(2). It holds 14 reactions and 19 genes.
The model file names no subsystems; reactions are grouped by the subsystem or pathway that their identifiers have in BiGG, VMH, KEGG or MetaCyc, so a group may be only a fragment of its pathway.

1. 3,8-divinyl-protochlorophyllide oxidoreductase (38DPCLOR), EC 1.3.1.33
   3,8-divinylprotochlorophyllidea + H+ + Nicotinamide adenine dinucleotide phosphate - reduced → 3,8-divinylchlorophyllidea + Nicotinamide adenine dinucleotide phosphate  (cytoplasm)
   Genes: G_SCO0235 [SCO0235] or G_SCO0240 [SCO0240] or G_SCO2491 [SCO2491] or G_SCO7693 [SCO7693]

2. cobalt-precorrin 3 dehydrogenase (COBP3DH)
   Cobalt-factor III ⇌ cobalt-precorrin 3 + H+  (cytoplasm)

3. cob(I)yrinic acid a,c-diamide adenosyltransferase (CYRDAAT), EC 2.5.1.17
   ATP + Cob(I)yrinate a,c diamide + H+ → Adenosyl cobyrinate diamide + Inorganic triphosphate  (cytoplasm)
   Genes: cobO [SCO1851] or SCO5381

4. ferroxidase (FERO), EC 1.16.3.1
   4 Fe2+ + 4 H+ + O2 → 4 Fe3+ + 2 H2O  (cytoplasm)
   Genes: SCE36.06 [SCO3439] and SCE36.07 [SCO3440]

5. magnesium chelatase (MPML), EC 6.6.1.1
   ATP + H2O + magnesium + Protoporphyrin → ADP + 3 H+ + Mg-protoporphyrin + Phosphate  (cytoplasm)
   Genes: G_SCO1850 [SCO1850] or G_SCO5277 [SCO5277]

6. precorrin-2 C20-methyltransferase (PC20M), EC 2.1.1.130
   S-Adenosyl-L-methionine + dihydrosirohydrochlorin → S-Adenosyl-L-homocysteine + H+ + Precorrin 3A  (cytoplasm)
   Genes: cobI [SCO1853]

7. precorrin-3B synthase (PC3BS)
   2 H+ + Nicotinamide adenine dinucleotide - reduced + O2 + Precorrin 3A → H2O + Nicotinamide adenine dinucleotide + Precorrin 3B  (cytoplasm)

8. precorrin-3B C17-methyltransferase (PC17M), EC 2.1.1.131
   S-Adenosyl-L-methionine + Precorrin 3B → S-Adenosyl-L-homocysteine + 3 H+ + Precorrin 4  (cytoplasm)
   Genes: SCI39.04 [SCO1857]

9. precorrin-4 C11-methyltransferase (PC11M), EC 2.1.1.133
   S-Adenosyl-L-methionine + Precorrin 4 → S-Adenosyl-L-homocysteine + H+ + Precorrin 5  (cytoplasm)
   Genes: SCI39.02 [SCO1855]

10. precorrin-6A reductase (PC6AR), EC 1.3.1.54
   H+ + Nicotinamide adenine dinucleotide phosphate - reduced + Precorrin 6A → Nicotinamide adenine dinucleotide phosphate + Precorrin 6B  (cytoplasm)
   Genes: SCO3283

11. precorrin-6Y C5,15-methyltransferase (decarboxylating) (PC6YM), EC 2.1.1.132
   2 S-Adenosyl-L-methionine + Precorrin 6B → 2 S-Adenosyl-L-homocysteine + CO2 + 2 H+ + Precorrin 8  (cytoplasm)
   Genes: SCL11.11c [SCO1555] or SCI39.03 [SCO1856]

12. protochlorophyllide oxidoreductase (POR_1), EC 1.3.1.33
   chlorophyllidea + Nicotinamide adenine dinucleotide phosphate ⇌ H+ + Nicotinamide adenine dinucleotide phosphate - reduced + protochlorophyllidea  (cytoplasm)
   Genes: G_SCO0235 [SCO0235] or G_SCO0240 [SCO0240] or G_SCO2491 [SCO2491] or G_SCO7693 [SCO7693]

13. uroporphyrinogen-III synthase (UPP1S), EC 4.2.1.75
   Hydroxymethylbilane → H2O + Uroporphyrinogen I  (cytoplasm)
   Genes: SCE59.17c [SCO2958] or SCE68.15c [SCO3317]

14. Uroporphyrinogen decarboxylase (UPPDC2), EC 4.1.1.37
   4 H+ + Uroporphyrinogen I → 4 CO2 + Coproporphyrinogen I  (cytoplasm)
   Genes: hemE [SCO6031]

Genes: G_SCO0235, G_SCO0240, G_SCO2491, G_SCO7693, cobO, SCO5381, SCE36.06, SCE36.07, G_SCO1850, G_SCO5277, SCI39.02, SCI39.04, cobI, SCO3283, SCL11.11c, SCI39.03, SCE59.17c, SCE68.15c, hemE